Human-GEM: Glycerophospholipid metabolism
Organism: Homo sapiens
103 reactions and 108 genes.

reaction | equation | compartment | EC | gene rule | PMID
MAR00448: ATP:glycerol 3-phosphotransferase | ATP + glycerol -> ADP + H+ + sn-glycerol-3-phosphate | mitochondria | 2.7.1.30 | GK5 or GK2 or GK or GK3 | 6316940
MAR00579: acyl-CoA:sn-glycerol-3-phosphate 1-O-acyltransferase | sn-glycerol-3-phosphate + acyl-CoA pool -> CoA + 1-acylglycerol-3P pool | mitochondria | 2.3.1.15 | GPAM or GPAT3 or GPAT4 or GPAT2 | 12573444, 17170135, 17389595
MAR00580: acyl-CoA:1-acyl-sn-glycerol-3-phosphate 2-O-acyltransferase | 1-acylglycerol-3P pool + acyl-CoA pool -> CoA + phosphatidate-CL pool | mitochondria | 2.3.1.51 | ABHD5 or AGPAT4 or MBOAT2 or AGPAT5 or AGPAT3 or AGPAT2 or MBOAT1 or LCLAT1 or AGPAT1 | 16620771
MAR00581: phosphatidate cytidylyltransferase (CTP) | CTP + H+ + phosphatidate-CL pool -> CDP-diacylglycerol-CL pool + PPi | mitochondria | 2.7.7.41 | CDS2 or CDS1 | 1330695, 9115637
MAR00582: phosphatidylglycerophosphate synthase (CDP-diacylglycerol-CL pool) | CDP-diacylglycerol-CL pool + sn-glycerol-3-phosphate -> CMP + H+ + PGP-CL pool | mitochondria | 2.7.8.5 | PGS1 | 10799718, 12531542, 566612
MAR00584: phosphatidylglycerophosphatase (PGP-CL pool) | H2O + PGP-CL pool -> PG-CL pool + Pi | mitochondria | 3.1.3.27 | - | 10799718, 12531542, 566612
MAR00586: CDP-diacylglycerol:phosphatidylglycerol 3-phosphatidyltransferase | CDP-diacylglycerol-CL pool + PG-CL pool -> CL pool + CMP + H+ | mitochondria | 2.7.8.- | CRLS1 | 10799718, 12531542, 1550861, 566612, 7833797
MAR00481: sn-Glycerol-3-phosphate:NAD+ 2-oxidoreductase | DHAP + H+ + NADH -> NAD+ + sn-glycerol-3-phosphate | peroxisome | 1.1.1.8 | GPD1L or GPD1 | 17045662, 7772607
MAR00484: CDPglycerol phosphoglycerohydrolase | CDP-glycerol + H2O -> CMP + 2 H+ + sn-glycerol-3-phosphate | cytosol | 3.6.1.16 | ADPRM | -
MAR00483: sn-glycerol-3-phosphate:ubiquinone oxidoreductase | sn-glycerol-3-phosphate [cytosol] + ubiquinone [mitochondria] -> DHAP [cytosol] + ubiquinol [mitochondria] | several | 1.1.5.3 | GPD2 | 2115809, 2923620, 3338458, 340460, 8401296, 8549872, 8579375, 9171333, 9244403, 9559543
MAR00479: sn-Glycerol-3-phosphate:NAD+ 2-oxidoreductase | DHAP + H+ + NADH -> NAD+ + sn-glycerol-3-phosphate | cytosol | 1.1.1.8 | GPD1L or GPD1 | 16460752, 17045662, 7772607
MAR01615: Phosphatidyl-CMP: Glycerophosphate Phosphatidyltransferase | CDP-diacylglycerol-CL pool + sn-glycerol-3-phosphate -> CMP + H+ + PGP-CL pool | cytosol | 2.7.8.11 | - | 10799718
MAR01612: Phosphatidylglycerol Phosphate Phosphatase (Homo Sapiens) | H2O + PGP-CL pool -> PG-CL pool + Pi | cytosol | 3.1.3.27 | PTPMT1 | 10799718
MAR00129: Cardiolipin Synthase (Homo Sapiens) | CDP-diacylglycerol-CL pool + PG-CL pool -> CL pool + CMP + H+ | cytosol | 2.3.1.21 | - | 10799718
MAR00068: Alkaline Phosphatase | DHAP + H2O -> glycerone + Pi | cytosol | 3.1.3.1 | ALPL or ALPP or ALPG or ALPI | 3042787
MAR00589: acyl-CoA:1-acyl-sn-glycerol-3-phosphate 2-O-acyltransferase | 1-acylglycerol-3P pool + acyl-CoA pool -> CoA + phosphatidate-LD-PC pool | cytosol | 2.3.1.51 | ABHD5 or AGPAT4 or MBOAT2 or AGPAT5 or AGPAT3 or AGPAT2 or MBOAT1 or LCLAT1 or AGPAT1 | 16620771
MAR00597: 1,2-diacyl-sn-glycerol 3-phosphate phosphohydrolase | H2O + phosphatidate-LD-PC pool -> 1,2-diacylglycerol-LD-PC pool + Pi | cytosol | 3.1.3.4 | PLPP1 or LPIN2 or PLPPR2 or PLPPR4 or PLPPR3 or LPIN3 or LPIN1 or PLPP2 or PLPP5 or PLPP3 or PLPP4 | 8403799, 9370313
MAR00625: diacylglycerol cholinephosphotransferase (1,2-diacylglycerol-LD-PC pool) | 1,2-diacylglycerol-LD-PC pool + CDP-choline -> CMP + H+ + PC-LD pool | cytosol | 2.7.8.2 | CHPT1 or CEPT1 | 3029085, 6295501
MAR00623: phosphatidylserine synthase (PC-LD pool) | PC-LD pool + serine -> choline + PS-LD pool | cytosol | 2.7.8.29 | PTDSS1 | 10718344, 10600531
MAR00636: ATP:choline phosphotransferase | ATP + choline -> ADP + H+ + phosphocholine | cytosol | 2.7.1.32 | CHKB or CHKA | 11964179, 1618328, 199433, 9370318
MAR00638: CTP:choline-phosphate cytidylyltransferase | CTP + H+ + phosphocholine -> CDP-choline + PPi | cytosol | 2.7.7.15 | PCYT1B or PCYT1A | 10480912, 2557076, 8385107, 9593753
MAR00468: diacylglycerol cholinephosphotransferase (1,2-diacylglycerol-bile-PC pool) | 1,2-diacylglycerol-bile-PC pool + CDP-choline -> bile-PC pool + CMP + H+ | cytosol | 2.7.8.2 | CHPT1 or CEPT1 | 3029085, 6295501
MAR08424: Phosphocholine phosphohydrolase | H2O + phosphocholine -> choline + Pi | cytosol | 3.1.3.75 | PHOSPHO1 | -
MAR00640: Acetyl-CoA:choline O-acetyltransferase | acetyl-CoA + choline -> acetylcholine + CoA | cytosol | 2.3.1.6 | CHAT | -
MAR00641: Acetylcholine aectylhydrolase | acetylcholine + H2O -> acetate + choline + H+ | cytosol | 3.1.1.7, 3.1.1.8 | ACHE or BCHE | -
MAR00627: Phsophatidyl-L-serine carboxy-lyase | H+ + PS-LD pool -> CO2 + PE-LD pool | cytosol | 4.1.1.65 | PISD | -
MAR00622: L-1-phosphatidylethanolamine:L-serine phosphatidyltransferase | PE-LD pool + serine -> ethanolamine + PS-LD pool | cytosol | 2.7.8.29 | PTDSS2 | 15052332
MAR00647: ethanolamine ammonia-lyase (acetaldehyde-forming) | ethanolamine -> acetaldehyde + H+ + NH3 | cytosol | 4.3.1.7 | - | -
MAR00648: ATP:ethanolamine O-phosphotransferase | ATP + ethanolamine -> ADP + ethanolamine-phosphate + H+ | cytosol | 2.7.1.82 | CHKB or CHKA or ETNK1 or ETNK2 | 216713, 9370318
MAR00649: Phosphoethanolamine phosphohydrolase | ethanolamine-phosphate + H2O -> ethanolamine + Pi | cytosol | 3.1.3.75 | PHOSPHO1 | 14983068
MAR00651: CTP:ethanolamine-phosphate cytidylyltransferase | CTP + ethanolamine-phosphate + H+ -> CDP-ethanolamine + PPi | cytosol | 2.7.7.14 | PCYT2 | 8385107
MAR00614: CDPethanolamine:1,2-diacylglycerol ethanolaminephosphotransferase | 1,2-diacylglycerol-LD-PE pool + CDP-ethanolamine -> CMP + H+ + PE-LD pool | cytosol | 2.7.8.1 | CEPT1 or SELENOI | 17132865
MAR00642: phosphatidylethanolamine phosphatidohydrolase | H2O + PE-LD pool -> ethanolamine + H+ + phosphatidate-LD-PE pool | cytosol | 3.1.4.4 | PLD1 or PLD2 | 1869526
MAR00598: 1,2-diacyl-sn-glycerol 3-phosphate phosphohydrolase | H2O + phosphatidate-LD-PE pool -> 1,2-diacylglycerol-LD-PE pool + Pi | cytosol | 3.1.3.4 | PLPP1 or LPIN2 or PLPPR2 or PLPPR4 or PLPPR3 or LPIN3 or LPIN1 or PLPP2 or PLPP5 or PLPP3 or PLPP4 | 8403799, 9370313
MAR00643: phosphatidylethanolamine 2-acylhydrolase | H2O + PE-LD pool -> 1-acyl-PE pool + H+ + fatty acid pool | cytosol | 3.1.1.4 | PLA2G10 or PLA2G3 or PLA2G4C or PLA2G4A or PLA2G2D or PLA2G12A or PLA2G5 or PLA2G2F or PLA2G4D or PLB1 or PLA2G4F or PLA2G1B or PLAAT3 or PLA2G6 or PLA2G4E or PLA2G2A or PLA2G2E or PLA2G4B | -
MAR00644: Acyl-CoA:1-acyl-sn-glycero-3-phosphoethanolamine O-acyltransferase | 1-acyl-PE pool + acyl-CoA pool -> CoA + PE-LD pool | cytosol | 2.3.1.23 | LPCAT2 or LPCAT3 or LPGAT1 or LPCAT1 or LPCAT4 | -
MAR00653: S-adenosyl-L-methionine:phosphatidylethanolamine N-methyltransferase | PE-LD pool + SAM -> H+ + PE-NME-LD pool + SAH | cytosol | 2.1.1.17 | PEMT | -
MAR00654: S-adenosyl-L-methionine:phosphatidyl-N-methylethanolamine N-methyltransferase | PE-NME-LD pool + SAM -> H+ + PPE-NME2-LD pool + SAH | cytosol | 2.1.1.17 | PEMT | 12431977
MAR00657: S-adenosyl-L-methionine:phosphatidyl-N-dimethylethanolamine N-methyltransferase | PPE-NME2-LD pool + SAM -> H+ + PC-LD pool + SAH | cytosol | 2.1.1.17 | PEMT | 12431977
MAR00629: phosphatidylcholine phosphatidohydrolase | H2O + PC-LD pool -> choline + H+ + phosphatidate-LD-PC pool | cytosol | 3.1.4.4 | PLD1 or PLD2 or PLD6 | 10425394, 10818442, 1869526
MAR00630: phosphatidylcholine 2-acylhydrolase | H2O + PC-LD pool -> 2-lysolecithin pool + H+ + fatty acid pool | cytosol | 3.1.1.4 | PLA2G10 or PLA2G3 or PLA2G4C or PLA2G4A or PLA2G2D or PLA2G12A or PLA2G5 or PLA2G2F or PLA2G4D or PLB1 or PLA2G4F or PLA2G1B or PLAAT3 or PLA2G6 or PLA2G4E or PLA2G2A or PLA2G2E or PLA2G4B | 11275266, 14744027, 7356635
MAR00632: Acyl-CoA:1-acyl-sn-glycero-3-phosphocholine O-acyltransferase | 2-lysolecithin pool + acyl-CoA pool -> CoA + PC-LD pool | cytosol | 2.3.1.23 | LPCAT2 or LPCAT3 or LPCAT1 or LPCAT4 | -
MAR00634: Phosphatidylcholine:sterol O-acyltransferase | cholesterol + PC-LD pool -> 2-lysolecithin pool + cholesterol-ester pool | cytosol | 2.3.1.43 | LCAT | 4335615, 4340992, 9829992
MAR00633: 1-Acyl-sn-glycero-3-phosphocholine acylhydrolase | 2-lysolecithin pool + H2O -> H+ + sn-glycerol-3-PC + fatty acid pool | cytosol | 3.1.1.5 | LYPLA2 or PNPLA6 or PLA2G15 or PLA2G4A or LYPLA1 or PNPLA7 or PNPLA8 or PLB1 or ASPG or CLCF1 | -
MAR00635: sn-Glycero-3-phosphocholine glycerophosphohydrolase | H2O + sn-glycerol-3-PC -> choline + H+ + sn-glycerol-3-phosphate | cytosol | 3.1.4.2 | GPCPD1 | -
MAR09805: sn-Glycero-3-phosphocholine cholinephosphohydrolase | H2O + sn-glycerol-3-PC -> glycerol + H+ + phosphocholine | cytosol | 3.1.4.38 | ENPP6 | -
MAR00450: ATP:glycerol 3-phosphotransferase | ATP + glycerol -> ADP + H+ + sn-glycerol-3-phosphate | cytosol | 2.7.1.30 | GK5 or GK2 or GK or GK3 | 15845384, 6316940
MAR09951: Glycerophosphocholine Phosphodiesterase | H2O + sn-glycerol-3-PC -> choline + H+ + Glycerol 2-Phosphate | cytosol | 3.1.4.2 | GPCPD1 | 182119, 3829393
MAR00645: 1-Acyl-sn-glycero-3-phosphoethanolamine aldehydohydrolase | 1-acyl-PE pool + H2O -> H+ + sn-glycerol-3-PE + fatty acid pool | cytosol | 3.1.1.5 | LYPLA2 or PNPLA6 or PLA2G15 or PLA2G4A or LYPLA1 or PNPLA7 or PNPLA8 or PLB1 or ASPG or CLCF1 | -
MAR00646: sn-Glycero-3-phosphoethanolamine glycerophosphohydrolase | H2O + sn-glycerol-3-PE -> ethanolamine + H+ + sn-glycerol-3-phosphate | cytosol | 3.1.4.2 | GPCPD1 | -
MAR00615: CDPethanolamine:1,2-diacylglycerol ethanolaminephosphotransferase | 1,2-diacylglycerol-LD-PS pool + CDP-ethanolamine -> CMP + H+ + PE-PS-LD pool | cytosol | 2.7.8.1 | CEPT1 or SELENOI | 17132865
MAR00616: Phsophatidyl-L-serine carboxy-lyase | CO2 + PE-PS-LD pool -> H+ + PS-LD pool | cytosol | 4.1.1.65 | PISD | 15052332, 6859873, 9211308
MAR00660: phospholipase D (PS-LD pool) | H2O + PS-LD pool -> H+ + phosphatidate-LD-PS pool + serine | cytosol | 3.1.4.4 | PLD1 or PLD2 | 11182251
MAR00599: 1,2-diacyl-sn-glycerol 3-phosphate phosphohydrolase | H2O + phosphatidate-LD-PS pool -> 1,2-diacylglycerol-LD-PS pool + Pi | cytosol | 3.1.3.4 | PLPP1 or LPIN2 or PLPPR2 or PLPPR4 or PLPPR3 or LPIN3 or LPIN1 or PLPP2 or PLPP5 or PLPP3 or PLPP4 | 8403799, 9370313
MAR04627: S-Adenosyl-L-methionine:ethanolamine-phosphate N-methyltransferase | ethanolamine-phosphate + SAM -> H+ + N-methylethanolamine-phosphate + SAH | cytosol | 2.1.1.103 | - | 2403362
MAR04838: S-Adenosyl-L-methionine:methylethanolamine phosphate N-methyltransferase | N-methylethanolamine-phosphate + SAM -> 2 H+ + phosphodimethylethanolamine + SAH | cytosol | 2.1.1.103 | - | 2403362
MAR04839: S-Adenosyl-L-methionine:phosphodimethylethanolamine N-methyltransferase | phosphodimethylethanolamine + SAM -> phosphocholine + SAH | cytosol | 2.1.1.103 | - | 2403362
MAR00590: acyl-CoA:1-acyl-sn-glycerol-3-phosphate 2-O-acyltransferase | 1-acylglycerol-3P pool + acyl-CoA pool -> CoA + phosphatidate-LD-PE pool | cytosol | 2.3.1.51 | ABHD5 or AGPAT4 or MBOAT2 or AGPAT5 or AGPAT3 or AGPAT2 or MBOAT1 or LCLAT1 or AGPAT1 | 16620771
MAR00591: acyl-CoA:1-acyl-sn-glycerol-3-phosphate 2-O-acyltransferase | 1-acylglycerol-3P pool + acyl-CoA pool -> CoA + phosphatidate-LD-PS pool | cytosol | 2.3.1.51 | ABHD5 or AGPAT4 or MBOAT2 or AGPAT5 or AGPAT3 or AGPAT2 or MBOAT1 or LCLAT1 or AGPAT1 | 16620771
MAR00592: acyl-CoA:1-acyl-sn-glycerol-3-phosphate 2-O-acyltransferase | 1-acylglycerol-3P pool + acyl-CoA pool -> CoA + phosphatidate-LD-PI pool | cytosol | 2.3.1.51 | ABHD5 or AGPAT4 or MBOAT2 or AGPAT5 or AGPAT3 or AGPAT2 or MBOAT1 or LCLAT1 or AGPAT1 | 16620771
MAR00600: 1,2-diacyl-sn-glycerol 3-phosphate phosphohydrolase | H2O + phosphatidate-LD-PI pool -> 1,2-diacylglycerol-LD-PI pool + Pi | cytosol | 3.1.3.4 | PLPP1 or LPIN2 or PLPPR2 or PLPPR4 or PLPPR3 or LPIN3 or LPIN1 or PLPP2 or PLPP5 or PLPP3 or PLPP4 | 8403799, 9370313
MAR00121: Phosphatidate Cytidylyltransferase | CTP + H+ + phosphatidate-LD-PI pool -> CDP-diacylglycerol-LD-PI pool + PPi | cytosol | 2.7.7.41 | CDS2 or CDS1 | 1330695, 9370329
MAR00610: CDP-diacylglycerol:myo-inositol 3-phosphatidyltransferase | CDP-diacylglycerol-LD-PI pool + inositol -> CMP + H+ + PI pool | cytosol | 2.7.8.11 | CDIPT | 9370331
MAR00593: acyl-CoA:1-acyl-sn-glycerol-3-phosphate 2-O-acyltransferase | 1-acylglycerol-3P pool + acyl-CoA pool -> CoA + phosphatidate-LD-SM pool | cytosol | 2.3.1.51 | ABHD5 or AGPAT4 or MBOAT2 or AGPAT5 or AGPAT3 or AGPAT2 or MBOAT1 or LCLAT1 or AGPAT1 | 16620771
MAR00601: 1,2-diacyl-sn-glycerol 3-phosphate phosphohydrolase | H2O + phosphatidate-LD-SM pool -> 1,2-diacylglycerol-LD-SM pool + Pi | cytosol | 3.1.3.4 | PLPP1 or LPIN2 or PLPPR2 or PLPPR4 or PLPPR3 or LPIN3 or LPIN1 or PLPP2 or PLPP5 or PLPP3 or PLPP4 | 8403799, 9370313
MAR00594: acyl-CoA:1-acyl-sn-glycerol-3-phosphate 2-O-acyltransferase | 1-acylglycerol-3P-bile-PC pool + acyl-CoA-bile-PC pool -> CoA + phosphatidate-bile-PC pool | cytosol | 2.3.1.51 | ABHD5 or AGPAT4 or MBOAT2 or AGPAT5 or AGPAT3 or AGPAT2 or MBOAT1 or LCLAT1 or AGPAT1 | 16620771
MAR00602: 1,2-diacyl-sn-glycerol 3-phosphate phosphohydrolase | H2O + phosphatidate-bile-PC pool -> 1,2-diacylglycerol-bile-PC pool + Pi | cytosol | 3.1.3.4 | PLPP1 or LPIN2 or PLPPR2 or PLPPR4 or PLPPR3 or LPIN3 or LPIN1 or PLPP2 or PLPP5 or PLPP3 or PLPP4 | 15258914, 17463059
MAR00613: CDP-diacylglycerol:myo-inositol 3-phosphatidyltransferase | CDP-diacylglycerol-LD-PI pool + inositol -> CMP + H+ + PI pool | endoplasmic reticulum | 2.7.8.11 | CDIPT | 9370331
MAR07591: aldo-keto reductase (1-acylglycerol-3P pool) | NADP+ + 1-acylglycerol-3P pool <-> acylglycerone-phosphate + H+ + NADPH | cytosol | 1.1.1.2 | AKR1A1 | 7669785
MAR03271: Alcohol Dehydrogenase (NADP+) | acylglycerone-phosphate + H+ + NADPH -> NADP+ + lysophosphatidic acid | cytosol | 1.1.1.2 | AKR1A1 | 7669785
MAR07594: alkylglycerone phosphate synthase (acylglycerone-phosphate) | acylglycerone-phosphate + Hydroxy Alkyl Chain -> alkyl-glycerone-3-phosphate + H+ + fatty acid pool | peroxisome | 2.5.1.26 | AGPS | -
MAR07601: plasmanylethanolamine desaturase | 1-alkyl-2-acylglycerophosphoethanolamine + H+ + NADPH + O2 -> 2 H2O + NADP+ + O-1-alk-1-enyl-2-acyl-sn-glycero-3-phosphoethanolamine | cytosol | 1.14.19.77 | PEDS1 | -
MAR07612: 1-Alkyl-2-acetyl-sn-glycero-3-phosphocholine acetohydrolase | 2-acetyl-1-alkyl-sn-glycero-3-phosphocholine + H2O -> 1-organyl-2-lyso-sn-glycero-3-phosphocholine + acetate + H+ | extracellular | 3.1.1.47 | PLA2G7 | -
MAR07755: ATP:glycerone phosphotransferase | ATP + glycerone -> ADP + DHAP + H+ | extracellular | 2.7.1.29 | TKFC | -
MAR08362: Acetyl-CoA:choline O-acetyltransferase | acetylcholine + CoA <-> acetyl-CoA + choline | nucleus | 2.3.1.6 | CHAT | -
MAR08421: Acetylcholine aectylhydrolase | acetylcholine + H2O -> acetate + choline + H+ | extracellular | 3.1.1.7, 3.1.1.8 | ACHE or BCHE | -
MAR08519: 1-Alkyl-2-acetyl-sn-glycero-3-phosphocholine acetohydrolase | 2-acetyl-1-alkyl-sn-glycero-3-phosphocholine + H2O -> 1-alkyl-2-lysoglycerol-3-phosphocholine + acetate + H+ | extracellular | 3.1.1.47 | PLA2G7 | -
MAR08522: 1-radyl-2-acyl-sn-glycero-3-phosphocholine hydrolysis | 1-radyl-2-acyl-sn-glycero-3-phosphocholine + H2O -> 1-alkyl-2-lysoglycerol-3-phosphocholine + H+ + fatty acid pool | cytosol | - | - | -
MAR08521: Acetyl-CoA:1-alkyl-sn-glycero-3-phosphocholine 2-O-acetyltransferase | 1-alkyl-2-lysoglycerol-3-phosphocholine + acetyl-CoA -> 2-acetyl-1-alkyl-sn-glycero-3-phosphocholine + CoA | cytosol | 2.3.1.67 | LPCAT2 or LPCAT1 or LPCAT4 | -
MAR07611: 1-Alkyl-2-acetyl-sn-glycero-3-phosphocholine acetohydrolase | 2-acetyl-1-alkyl-sn-glycero-3-phosphocholine + H2O -> 1-organyl-2-lyso-sn-glycero-3-phosphocholine + acetate + H+ | cytosol | 3.1.1.47 | PAFAH1B1 or PAFAH1B3 or PAFAH2 or ASPG or PAFAH1B2 | -
MAR07613: Acetyl-CoA:1-alkyl-sn-glycero-3-phosphocholine 2-O-acetyltransferase | 1-organyl-2-lyso-sn-glycero-3-phosphocholine + acetyl-CoA -> 2-acetyl-1-alkyl-sn-glycero-3-phosphocholine + CoA | cytosol | 2.3.1.67 | LPCAT2 or LPCAT1 | -
MAR08518: 1-Alkyl-2-acetyl-sn-glycero-3-phosphocholine acetohydrolase | 2-acetyl-1-alkyl-sn-glycero-3-phosphocholine + H2O -> 1-alkyl-2-lysoglycerol-3-phosphocholine + acetate + H+ | cytosol | 3.1.1.47 | PAFAH1B1 or PAFAH1B3 or PAFAH2 or ASPG or PAFAH1B2 | -
MAR03824: lysophospholipase D (1-alkyl-2-lysoglycerol-3-phosphocholine) | 1-alkyl-2-lysoglycerol-3-phosphocholine + H2O -> choline + H+ + 1-Alkyl-Sn-Glycerol 3-Phosphate | cytosol | 3.1.4.39 | - | -
MAR03382: 1-Alkyl-Sn-Glycerol 3-Phosphate acetylation | acetyl-CoA + 1-Alkyl-Sn-Glycerol 3-Phosphate <-> CoA + 1-Alkyl-2-Acetyl-Sn-Glycerol 3-Phosphate | cytosol | - | - | -
MAR03383: Alkylacetylglycerophosphatase | H2O + 1-Alkyl-2-Acetyl-Sn-Glycerol 3-Phosphate -> 1-alkyl-2-acetyl-sn-glycerol + Pi | cytosol | 3.1.3.59 | - | 8786821
MAR20220: 1-alkyl-sn-glycerol-3-phosphate acyltransferase (acyl-CoA pool) | 1-Alkyl-Sn-Glycerol 3-Phosphate + acyl-CoA pool -> 2-acyl-1-alkyl-sn-glycero-3-phosphate + CoA | cytosol | - | - | -
MAR08523: phosphatidylcholine phosphatidohydrolase | H2O + PC-LD pool -> choline + H+ + phosphatidate-LD-PC pool | Golgi apparatus | 3.1.4.4 | PLD1 or PLD2 | -
MAR00122: Phosphatidate Cytidylyltransferase | CTP + H+ + phosphatidate-LD-PI pool -> CDP-diacylglycerol-LD-PI pool + PPi | mitochondria | 2.7.7.41 | CDS2 or CDS1 | -
MAR00141: Diacylglycerol Phosphate Kinase (Homo Sapiens) | 1,2-diacylglycerol-LD-TAG pool + ATP <-> ADP + H+ + phosphatidate-LD-TAG pool | nucleus | 2.7.1.107 | DGKZ or DGKI | -
MAR01606: Phosphatidylethanolamine N-Methyltransferase | PE-LD pool + 3 SAM -> 3 H+ + PC-LD pool + 3 SAH | endoplasmic reticulum | 2.1.1.17 | PEMT | 9989271
MAR08525: phosphatidylcholine phosphatidohydrolase | H2O + PC-LD pool -> choline + H+ + phosphatidate-LD-PC pool | endoplasmic reticulum | 3.1.4.4 | PLD1 or PLD2 | -
MAR01658: Phosphatidylserine Decarboxylase | H+ + PS-LD pool -> CO2 + PE-LD pool | mitochondria | 4.1.1.65 | PISD | 15052331, 9370338
MAR01603: Phosphatidylethanolamine N-Methyltransferase | PE-LD pool + 3 SAM -> 3 H+ + PC-LD pool + 3 SAH | mitochondria | 2.1.1.17 | PEMT | 9989271
MAR01586: Choline Phosphatase | H2O + PC-LD pool -> choline + H+ + phosphatidate-LD-PC pool | mitochondria | 3.1.4.4 | PLD1 | 11481335, 8530346
MAR02483: Phosphatidylethanolamine N-Methyltransferase | SAM + Phosphatidyl-N-Methylethanolamine -> 2 H+ + SAH + Phosphatidyl-N-Dimethylethanolamine | mitochondria | 2.1.1.17 | PEMT | 12431977
MAR03902: Phosphatidylethanolamine N-Methyltransferase | SAM + Phosphatidyl-N-Dimethylethanolamine -> PC-LD pool + SAH | mitochondria | 2.1.1.17 | PEMT | 12431977
MAR02485: Phosphatidylethanolamine N-Methyltransferase | SAM + Phosphatidyl-N-Methylethanolamine -> 2 H+ + SAH + Phosphatidyl-N-Dimethylethanolamine | endoplasmic reticulum | 2.1.1.17 | PEMT | 12431977
MAR03904: Phosphatidylethanolamine N-Methyltransferase | SAM + Phosphatidyl-N-Dimethylethanolamine -> PC-LD pool + SAH | endoplasmic reticulum | 2.1.1.17 | PEMT | 12431977
MAR03354: Alcohol Dehydrogenase (NADP+) | alkyl-glycerone-3-phosphate + H+ + NADPH -> NADP+ + 1-Alkyl-Sn-Glycerol 3-Phosphate | cytosol | 1.1.1.2 | AKR1A1 | 3615425
MAR03791: Phospholipase D | H2O + PS-LD pool -> H+ + phosphatidate-LD-PS pool + serine | Golgi apparatus | 3.1.4.4 | PLD1 | 11182251
MAR03798: Phospholipase D | H2O + PS-LD pool -> H+ + phosphatidate-LD-PS pool + serine | endoplasmic reticulum | 3.1.4.4 | PLD1 | 11182251
MAR11898: Secretion of VLDL | Very Low Density Lipoprotein [cytosol] -> Very Low Density Lipoprotein [extracellular] | several | - | - | 12624568
MAR11899: Secretion of Chylomicron | Chylomicron Lipoprotein [cytosol] -> Chylomicron Lipoprotein [extracellular] | several | - | - | 12624568